Reaction: 2-O-(beta-D-glucosyl)-sn-glycerol 3-phosphate (MNXM163152) + H2O (WATER) = 2 H(+) (MNXM1) + 2-O-(beta-D-glucosyl)-sn-glycerol (MNXM3817) + phosphate (MNXM9)
Mass and charge balanced.

The same reaction in each source database:
- BiGG: Phosphate + 2-(beta-D-Glucosyl)-sn-glycerol = H2O H2O + 2-(beta-D-Glucosyl)-sn-glycerol 3-phosphate
- ModelSEED: H2O + 2-(beta-D-Glucosyl)-sn-glycerol 3-phosphate = Phosphate + 2-(beta-D-Glucosyl)-sn-glycerol

Names: Glucosylglycerol 3-phosphatase; 2-(beta-D-glucosyl)-sn-glycerol-3-phosphate phosphohydrolase; R05791; glucosylglycerol 3-phosphatase; salt tolerance protein A, StpA
EC numbers: 3.1.3.69 (glucosylglycerol 3-phosphatase)
Source identifiers: BiGG GGPP, ModelSEED rxn04038
MetaNetX MNXR100129
